Epoxide hydrolase 1 (gene EPHX1, UniProt P07099, HMDBP01791, locus 1q42.1); also called Epoxide hydratase, Microsomal epoxide hydrolase

Organism: Homo sapiens
Type: enzyme
EC: 3.3.2.9
Location: Endoplasmic reticulum membrane; Single-pass type II membrane protein; Microsome membrane; Single-pass type II membrane protein (Potential)
General function: Involved in catalytic activity
Specific function: Biotransformation enzyme that catalyzes the hydrolysis of arene and aliphatic epoxides to less reactive and more water soluble dihydrodiols by the trans addition of water.
Domains: Abhydrolase_1 (PF00561), EHN (PF06441)

Reactions
Cis-stilbene oxide + Water = (+)-(1R,2R)-1,2-Diphenylethane-1,2-diol (experimental data)
Naphthalene epoxide + Water = 1,2-Dihydronaphthalene-1,2-diol (experimental data; R07013)
(1S,2R)-Naphthalene 1,2-oxide + Water = 1,2-Dihydronaphthalene-1,2-diol (experimental data; R07014)
1-Nitronaphthalene-5,6-oxide + Water = 1-Nitro-5,6-dihydroxy-dihydronaphthalene (experimental data; R07027)
Bromobenzene-3,4-oxide + Water = Bromobenzene-3,4-dihydrodiol (experimental data; R07071)
Bromobenzene-2,3-oxide + Water = Bromobenzene-2,3-dihydrodiol (experimental data; R07072)
Benzo[a]pyrene-7,8-oxide + Water = Benzo[a]pyrene-7,8-diol (experimental data; R07082)
2,3-Epoxyaflatoxin B1 + Water = Aflatoxin B1 diol (experimental data; R09410)
1a,11b-Dihydro-4,9-dimethylbenz[a]anthra[3,4-b]oxirene + Water = trans-3,4-Dihydro-3,4-dihydroxy-7,12-dimethylbenz[a]anthracene (experimental data; R09417)
7,12-Dimethylbenz[a]anthracene 5,6-oxide + Water = trans-5,6-Dihydro-5,6-dihydroxy-7,12-dimethylbenz[a]anthracene (experimental data; R09443)

Associated metabolites
Water; (+)-(1R,2R)-1,2-Diphenylethane-1,2-diol; Cis-stilbene oxide; Naphthalene epoxide; 1,2-Dihydronaphthalene-1,2-diol; (1S,2R)-Naphthalene 1,2-oxide; 1-Nitronaphthalene-5,6-oxide; 1-Nitro-5,6-dihydroxy-dihydronaphthalene; Bromobenzene-3,4-oxide; Bromobenzene-3,4-dihydrodiol; Bromobenzene-2,3-oxide; Bromobenzene-2,3-dihydrodiol; Benzo[a]pyrene-7,8-oxide; Benzo[a]pyrene-7,8-diol; 2,3-Epoxyaflatoxin B1; Aflatoxin B1 diol; 1a,11b-Dihydro-4,9-dimethylbenz[a]anthra[3,4-b]oxirene; trans-3,4-Dihydro-3,4-dihydroxy-7,12-dimethylbenz[a]anthracene; 7,12-Dimethylbenz[a]anthracene 5,6-oxide; trans-5,6-Dihydro-5,6-dihydroxy-7,12-dimethylbenz[a]anthracene; 4-Methoxyphenyl

Pathways
Bile secretion (map04976); Carbamazepine Metabolism Pathway (SMP00634); Chemical carcinogenesis - DNA adducts (map05204); Metabolism of xenobiotics by cytochrome P450 (map00980); Phenytoin (Antiarrhythmic) Action Pathway (SMP00327)

Gene Ontology
Biological process: response to organic cyclic compound; response to toxin; aromatic compound catabolic process
Cellular component: endoplasmic reticulum membrane; integral to membrane
Component: membrane; cell part
Function: epoxide hydrolase activity; catalytic activity; hydrolase activity; hydrolase activity, acting on ether bonds; ether hydrolase activity
Molecular function: epoxide hydrolase activity; cis-stilbene-oxide hydrolase activity
Process: response to stimulus; response to toxin; response to chemical stimulus

References
PMID 15489334, PMID 16710414, PMID 2891713, PMID 3502697, PMID 7516776, PMID 7835893, PMID 11058921, PMID 12878321, PMID 12173035, PMID 15618730, PMID 15535985